(Gal)2 (GalNAc)1 (GlcNAc)2 (Neu5Ac)1 (S)1
KEGG glycan G05041

[Properties]
* Mass: 1323.2
* Composition: (Gal)2 (GalNAc)1 (GlcNAc)2 (Neu5Ac)1 (S)1

[Cross-references]
* CCSD
* GlyTouCan: G58293BE
* JCGGDB: JCGG-STR011373
